decamethrin
Homo sapiens, Comparative Toxicogenomics Database, MeSH C017180

Decamethrin results in increased expression of mRNA:
- CA3, PRDX2, S100A6, UBA52 (PMID 23892563)
- CYP2A6, CYP2C19, CYP2C8, CYP2C9 (PMID 22310298)
- CYP1A1, CYP2B6 (PMID 19326768)
- CYP3A4 (PMID 19249324)

Decamethrin results in increased activity of protein:
- CASP3, CASP9 (PMID 21555338)
- CYP2B6, CYP3A4 (PMID 22310298)
- AK1 (PMID 19326768)
- NR1I2 (PMID 19249324)
- SCN10A (PMID 16325806)

Decamethrin results in decreased activity of protein:
- AR (PMID 20410157)
- CYP2B6 (PMID 22634058)
- CYP2D6 (PMID 20183062)
- CYP3A4 (PMID 16790556)

Decamethrin results in increased expression of protein:
- CA3, PRDX2, UBA52 (PMID 23892563)
- DDIT3 (PMID 21555338)

Decamethrin results in decreased expression of protein:
- PPARG, TH (PMID 27553674)
- PSME4, SOD1 (PMID 23892563)

Decamethrin results in decreased expression of mRNA:
- SCN2A, SCN3A (PMID 25358543)
- SOD1 (PMID 23892563)

Decamethrin affects the activity of protein:
- SCN8A (PMID 32387285)
- SLC6A3 (PMID 16005927)

Decamethrin affects the localization of protein:
- SHC1 (PMID 28987327)

Decamethrin affects the localization of protein modified form:
- SHC1 (PMID 28987327)

Decamethrin results in decreased susceptibility to protein:
- TNFSF11 (PMID 22634059)

Interactions in context:
- [[Chlorpyrifos co-treated with decamethrin co-treated with polymarcine co-treated with Glyphosate] results in decreased susceptibility to Cisplatin] which results in increased expression of ABCB1 mRNA (PMID 32800223)
- [[Chlorpyrifos co-treated with decamethrin co-treated with polymarcine co-treated with Glyphosate] results in decreased susceptibility to Cisplatin] which results in increased expression of ABCB1 protein (PMID 32800223)
- [[Chlorpyrifos co-treated with decamethrin co-treated with polymarcine co-treated with Glyphosate] results in decreased susceptibility to Fluorouracil] which results in increased expression of ABCB1 mRNA (PMID 32800223)
- [[Chlorpyrifos co-treated with decamethrin co-treated with polymarcine co-treated with Glyphosate] results in decreased susceptibility to Fluorouracil] which results in increased expression of ABCB1 protein (PMID 32800223)
- [[Chlorpyrifos co-treated with decamethrin co-treated with polymarcine co-treated with Glyphosate] results in decreased susceptibility to Temozolomide] which results in increased expression of ABCB1 mRNA (PMID 32800223)
- [[Chlorpyrifos co-treated with decamethrin co-treated with polymarcine co-treated with Glyphosate] results in decreased susceptibility to Temozolomide] which results in increased expression of ABCB1 protein (PMID 32800223)
- [[Chlorpyrifos co-treated with decamethrin co-treated with polymarcine co-treated with Glyphosate] results in decreased susceptibility to Cisplatin] which results in increased expression of ABCC1 mRNA (PMID 32800223)
- [[Chlorpyrifos co-treated with decamethrin co-treated with polymarcine co-treated with Glyphosate] results in decreased susceptibility to Fluorouracil] which results in increased expression of ABCC1 mRNA (PMID 32800223)
- [[Chlorpyrifos co-treated with decamethrin co-treated with polymarcine co-treated with Glyphosate] results in decreased susceptibility to Temozolomide] which results in increased expression of ABCC1 mRNA (PMID 32800223)
- [[Chlorpyrifos co-treated with decamethrin co-treated with polymarcine co-treated with Glyphosate] results in decreased susceptibility to Cisplatin] which results in increased expression of ABCC2 mRNA (PMID 32800223)
- [[Chlorpyrifos co-treated with decamethrin co-treated with polymarcine co-treated with Glyphosate] results in decreased susceptibility to Fluorouracil] which results in increased expression of ABCC2 mRNA (PMID 32800223)
- [[Chlorpyrifos co-treated with decamethrin co-treated with polymarcine co-treated with Glyphosate] results in decreased susceptibility to Temozolomide] which results in increased expression of ABCC2 mRNA (PMID 32800223)
- [[Chlorpyrifos co-treated with decamethrin co-treated with polymarcine co-treated with Glyphosate] results in decreased susceptibility to Cisplatin] which results in increased expression of ABCG2 mRNA (PMID 32800223)
- [[Chlorpyrifos co-treated with decamethrin co-treated with polymarcine co-treated with Glyphosate] results in decreased susceptibility to Cisplatin] which results in increased expression of ABCG2 protein (PMID 32800223)
- [[Chlorpyrifos co-treated with decamethrin co-treated with polymarcine co-treated with Glyphosate] results in decreased susceptibility to Fluorouracil] which results in increased expression of ABCG2 mRNA (PMID 32800223)
- [[Chlorpyrifos co-treated with decamethrin co-treated with polymarcine co-treated with Glyphosate] results in decreased susceptibility to Fluorouracil] which results in increased expression of ABCG2 protein (PMID 32800223)
- [[Chlorpyrifos co-treated with decamethrin co-treated with polymarcine co-treated with Glyphosate] results in decreased susceptibility to Temozolomide] which results in increased expression of ABCG2 mRNA (PMID 32800223)
- [[Chlorpyrifos co-treated with decamethrin co-treated with polymarcine co-treated with Glyphosate] results in decreased susceptibility to Temozolomide] which results in increased expression of ABCG2 protein (PMID 32800223)
- [methamidophos co-treated with decamethrin] results in decreased activity of ACHE protein (PMID 12191869)
- [Methyl Parathion co-treated with decamethrin] results in decreased activity of ACHE protein (PMID 12191869)
- ALB protein results in increased uptake of decamethrin (PMID 27016408)
- Cyclosporine affects the reaction [ALB protein results in increased uptake of decamethrin] (PMID 27016408)
- [[Chlorpyrifos co-treated with decamethrin co-treated with polymarcine co-treated with Glyphosate] results in decreased susceptibility to Cisplatin] which results in decreased expression of BAX mRNA (PMID 32800223)
- [[Chlorpyrifos co-treated with decamethrin co-treated with polymarcine co-treated with Glyphosate] results in decreased susceptibility to Cisplatin] which results in decreased expression of BAX protein (PMID 32800223)
- [[Chlorpyrifos co-treated with decamethrin co-treated with polymarcine co-treated with Glyphosate] results in decreased susceptibility to Fluorouracil] which results in decreased expression of BAX mRNA (PMID 32800223)
- [[Chlorpyrifos co-treated with decamethrin co-treated with polymarcine co-treated with Glyphosate] results in decreased susceptibility to Fluorouracil] which results in decreased expression of BAX protein (PMID 32800223)
- [[Chlorpyrifos co-treated with decamethrin co-treated with polymarcine co-treated with Glyphosate] results in decreased susceptibility to Temozolomide] which results in decreased expression of BAX mRNA (PMID 32800223)
- [[Chlorpyrifos co-treated with decamethrin co-treated with polymarcine co-treated with Glyphosate] results in decreased susceptibility to Temozolomide] which results in decreased expression of BAX protein (PMID 32800223)
- [[Chlorpyrifos co-treated with decamethrin co-treated with polymarcine co-treated with Glyphosate] results in decreased susceptibility to Cisplatin] which results in decreased expression of BBC3 mRNA (PMID 32800223)
- [[Chlorpyrifos co-treated with decamethrin co-treated with polymarcine co-treated with Glyphosate] results in decreased susceptibility to Fluorouracil] which results in decreased expression of BBC3 mRNA (PMID 32800223)
- [[Chlorpyrifos co-treated with decamethrin co-treated with polymarcine co-treated with Glyphosate] results in decreased susceptibility to Temozolomide] which results in decreased expression of BBC3 mRNA (PMID 32800223)
- [[Chlorpyrifos co-treated with decamethrin co-treated with polymarcine co-treated with Glyphosate] results in decreased susceptibility to Cisplatin] which results in increased expression of BCL2 mRNA (PMID 32800223)
- [[Chlorpyrifos co-treated with decamethrin co-treated with polymarcine co-treated with Glyphosate] results in decreased susceptibility to Cisplatin] which results in increased expression of BCL2 protein (PMID 32800223)
- [[Chlorpyrifos co-treated with decamethrin co-treated with polymarcine co-treated with Glyphosate] results in decreased susceptibility to Fluorouracil] which results in increased expression of BCL2 mRNA (PMID 32800223)
- [[Chlorpyrifos co-treated with decamethrin co-treated with polymarcine co-treated with Glyphosate] results in decreased susceptibility to Fluorouracil] which results in increased expression of BCL2 protein (PMID 32800223)
- [[Chlorpyrifos co-treated with decamethrin co-treated with polymarcine co-treated with Glyphosate] results in decreased susceptibility to Temozolomide] which results in decreased expression of BIRC2 mRNA (PMID 32800223)
- CAPN1 protein affects the susceptibility to decamethrin (PMID 21555338)
- [[Chlorpyrifos co-treated with decamethrin co-treated with polymarcine co-treated with Glyphosate] results in decreased susceptibility to Cisplatin] which results in decreased expression of CASP3 mRNA (PMID 32800223)
- [[Chlorpyrifos co-treated with decamethrin co-treated with polymarcine co-treated with Glyphosate] results in decreased susceptibility to Cisplatin] which results in decreased expression of CASP3 protein (PMID 32800223)
- [[Chlorpyrifos co-treated with decamethrin co-treated with polymarcine co-treated with Glyphosate] results in decreased susceptibility to Fluorouracil] which results in decreased expression of CASP3 mRNA (PMID 32800223)
- [[Chlorpyrifos co-treated with decamethrin co-treated with polymarcine co-treated with Glyphosate] results in decreased susceptibility to Fluorouracil] which results in decreased expression of CASP3 protein (PMID 32800223)
- decamethrin results in increased cleavage of and results in increased activity of CASP3 protein (PMID 27553674)
- Rosiglitazone inhibits the reaction [decamethrin results in increased cleavage of CASP3 protein] (PMID 27553674)
- [[Chlorpyrifos co-treated with decamethrin co-treated with polymarcine co-treated with Glyphosate] results in decreased susceptibility to Temozolomide] which results in decreased expression of CASP8 mRNA (PMID 32800223)
- [[Chlorpyrifos co-treated with decamethrin co-treated with polymarcine co-treated with Glyphosate] results in decreased susceptibility to Temozolomide] which results in decreased expression of CASP8 protein (PMID 32800223)
- Rosiglitazone inhibits the reaction [decamethrin results in increased activity of CASP9 protein] (PMID 27553674)
- CES1 protein affects the hydrolysis of decamethrin (PMID 18983829)
- CES1 protein inhibits the reaction [decamethrin results in increased activity of NR1I2 protein] (PMID 19249324)
- CES1 protein results in increased metabolism of decamethrin (PMID 19249324)
- [[Chlorpyrifos co-treated with decamethrin co-treated with polymarcine co-treated with Glyphosate] results in decreased susceptibility to Fluorouracil] which results in decreased expression of CYCS mRNA (PMID 32800223)
- [[Chlorpyrifos co-treated with decamethrin co-treated with polymarcine co-treated with Glyphosate] results in decreased susceptibility to Temozolomide] which results in decreased expression of CYCS mRNA (PMID 32800223)
- decamethrin inhibits the reaction [CYP2B6 protein results in increased hydroxylation of Bupropion] (PMID 22634058)
- decamethrin inhibits the reaction [CYP3A4 protein results in increased chemical synthesis of 2-hydroxyestradiol] (PMID 16790556)
- decamethrin inhibits the reaction [CYP3A4 protein results in increased metabolism of Estradiol] (PMID 16790556)
- [salubrinal results in decreased activity of EIF2S1 protein] which results in decreased susceptibility to decamethrin (PMID 21555338)
- [[Chlorpyrifos co-treated with decamethrin co-treated with polymarcine co-treated with Glyphosate] results in decreased susceptibility to Cisplatin] which results in increased expression of GSTM1 mRNA (PMID 32800223)
- [[Chlorpyrifos co-treated with decamethrin co-treated with polymarcine co-treated with Glyphosate] results in decreased susceptibility to Fluorouracil] which results in increased expression of GSTM1 mRNA (PMID 32800223)
- [[Chlorpyrifos co-treated with decamethrin co-treated with polymarcine co-treated with Glyphosate] results in decreased susceptibility to Temozolomide] which results in increased expression of GSTM1 mRNA (PMID 32800223)
- decamethrin inhibits the reaction [TNFSF11 protein results in increased phosphorylation of MAPK1 protein] (PMID 22634059)
- decamethrin inhibits the reaction [TNFSF11 protein results in increased phosphorylation of MAPK3 protein] (PMID 22634059)
- [[Chlorpyrifos co-treated with decamethrin co-treated with polymarcine co-treated with Glyphosate] results in decreased susceptibility to Cisplatin] which results in increased expression of MVP mRNA (PMID 32800223)
- [[Chlorpyrifos co-treated with decamethrin co-treated with polymarcine co-treated with Glyphosate] results in decreased susceptibility to Fluorouracil] which results in increased expression of MVP mRNA (PMID 32800223)
- [[Chlorpyrifos co-treated with decamethrin co-treated with polymarcine co-treated with Glyphosate] results in decreased susceptibility to Temozolomide] which results in increased expression of MVP mRNA (PMID 32800223)
- decamethrin inhibits the reaction [[4-(5-benzo(1,3)dioxol-5-yl-4-pyridin-2-yl-1H-imidazol-2-yl)benzamide co-treated with LDN 193189] results in decreased expression of NANOG mRNA] (PMID 32949729)
- decamethrin inhibits the reaction [pregna-4,17-diene-3,16-dione results in decreased activity of NR1H4 protein] (PMID 25257666)
- decamethrin binds to and results in increased activity of NR1I2 protein (PMID 21115097)
- decamethrin affects the reaction [[4-(5-benzo(1,3)dioxol-5-yl-4-pyridin-2-yl-1H-imidazol-2-yl)benzamide co-treated with LDN 193189] results in increased expression of OTX2 mRNA] (PMID 32949729)
- decamethrin inhibits the reaction [[4-(5-benzo(1,3)dioxol-5-yl-4-pyridin-2-yl-1H-imidazol-2-yl)benzamide co-treated with LDN 193189] results in increased expression of PAX6 mRNA] (PMID 32949729)
- 2-chloro-5-nitrobenzanilide promotes the reaction [decamethrin affects the localization of PINK1 protein] (PMID 27553674)
- decamethrin results in decreased expression of and affects the localization of PINK1 protein (PMID 27553674)
- Rosiglitazone inhibits the reaction [decamethrin results in decreased expression of and affects the localization of PINK1 protein] (PMID 27553674)
- [[Chlorpyrifos co-treated with decamethrin co-treated with polymarcine co-treated with Glyphosate] results in decreased susceptibility to Temozolomide] which results in decreased expression of PMAIP1 mRNA (PMID 32800223)
- decamethrin results in increased expression of and results in increased ubiquitination of S100A6 protein (PMID 23892563)
- BIII 890 CL inhibits the reaction [decamethrin results in increased activity of SCN10A protein] (PMID 16325806)
- Mexiletine inhibits the reaction [decamethrin results in increased activity of SCN10A protein] (PMID 16325806)
- NW 1029 inhibits the reaction [decamethrin results in increased activity of SCN10A protein] (PMID 16325806)
- Tetracaine inhibits the reaction [decamethrin results in increased activity of SCN10A protein] (PMID 16325806)
- 1,2-bis(2-aminophenoxy)ethane N,N,N',N'-tetraacetic acid acetoxymethyl ester inhibits the reaction [decamethrin results in decreased expression of SCN2A mRNA] (PMID 25358543)
- PD 150606 inhibits the reaction [decamethrin results in decreased expression of SCN2A mRNA] (PMID 25358543)
- Tetrodotoxin inhibits the reaction [decamethrin results in decreased expression of SCN2A mRNA] (PMID 25358543)
- 1,2-bis(2-aminophenoxy)ethane N,N,N',N'-tetraacetic acid acetoxymethyl ester inhibits the reaction [decamethrin results in decreased expression of SCN3A mRNA] (PMID 25358543)
- PD 150606 inhibits the reaction [decamethrin results in decreased expression of SCN3A mRNA] (PMID 25358543)
- Tetrodotoxin inhibits the reaction [decamethrin results in decreased expression of SCN3A mRNA] (PMID 25358543)
- decamethrin results in increased expression of and results in increased phosphorylation of SHC1 protein (PMID 28987327)
- SHC1 protein modified form affects the susceptibility to decamethrin (PMID 28987327)
- decamethrin inhibits the reaction [SLC5A5 protein results in increased uptake of Iodine] (PMID 27979590)
- decamethrin inhibits the reaction [SLC6A3 protein results in increased uptake of Dopamine] (PMID 16005927)
- [[Chlorpyrifos co-treated with decamethrin co-treated with polymarcine co-treated with Glyphosate] results in decreased susceptibility to Temozolomide] which results in decreased expression of TNF mRNA (PMID 32800223)
- [[Chlorpyrifos co-treated with decamethrin co-treated with polymarcine co-treated with Glyphosate] results in decreased susceptibility to Fluorouracil] which results in decreased expression of TNFRSF10A mRNA (PMID 32800223)
- [[Chlorpyrifos co-treated with decamethrin co-treated with polymarcine co-treated with Glyphosate] results in decreased susceptibility to Temozolomide] which results in decreased expression of TNFRSF10A mRNA (PMID 32800223)
- [[Chlorpyrifos co-treated with decamethrin co-treated with polymarcine co-treated with Glyphosate] results in decreased susceptibility to Cisplatin] which results in decreased expression of TNFRSF10B mRNA (PMID 32800223)
- [[Chlorpyrifos co-treated with decamethrin co-treated with polymarcine co-treated with Glyphosate] results in decreased susceptibility to Fluorouracil] which results in decreased expression of TNFRSF10B mRNA (PMID 32800223)
- [[Chlorpyrifos co-treated with decamethrin co-treated with polymarcine co-treated with Glyphosate] results in decreased susceptibility to Temozolomide] which results in decreased expression of TNFRSF10B mRNA (PMID 32800223)
- [[Chlorpyrifos co-treated with decamethrin co-treated with polymarcine co-treated with Glyphosate] results in decreased susceptibility to Cisplatin] which results in decreased expression of TP53 mRNA (PMID 32800223)
- [[Chlorpyrifos co-treated with decamethrin co-treated with polymarcine co-treated with Glyphosate] results in decreased susceptibility to Fluorouracil] which results in decreased expression of TP53 mRNA (PMID 32800223)
- [[Chlorpyrifos co-treated with decamethrin co-treated with polymarcine co-treated with Glyphosate] results in decreased susceptibility to Temozolomide] which results in decreased expression of TP53 mRNA (PMID 32800223)
- [[Chlorpyrifos co-treated with decamethrin co-treated with polymarcine co-treated with Glyphosate] results in decreased susceptibility to Fluorouracil] which results in increased expression of XIAP mRNA (PMID 32800223)

Effects on cell and tissue processes:
- decamethrin results in increased apoptotic process, in Neurons, Cell Line, Tumor (PMID 27553674)
- Rosiglitazone inhibits the reaction [decamethrin results in increased apoptotic process], in Neurons, Cell Line, Tumor (PMID 27553674)
- decamethrin results in decreased ATP biosynthetic process, in Neurons, Cell Line, Tumor (PMID 27553674)
- Rosiglitazone inhibits the reaction [decamethrin results in decreased ATP biosynthetic process], in Neurons, Cell Line, Tumor (PMID 27553674)
- decamethrin affects ATP metabolic process, in Induced Pluripotent Stem Cells (PMID 32949729)
- decamethrin affects ATP metabolic process, in Neural Stem Cells (PMID 32949729)
- [decamethrin affects ATP metabolic process] which results in decreased abundance of Adenosine Triphosphate, in Induced Pluripotent Stem Cells (PMID 32949729)
- [decamethrin affects ATP metabolic process] which results in decreased abundance of Adenosine Triphosphate, in Neural Stem Cells (PMID 32949729)
- [decamethrin co-treated with Tacrolimus] inhibits the reaction [INS protein results in increased glucose import], in Subcutaneous Fat, Abdominal, Adipocytes (PMID 29380240)
- [decamethrin co-treated with Tacrolimus] results in decreased glucose import, in Subcutaneous Fat, Abdominal, Adipocytes (PMID 29380240)
- decamethrin inhibits the reaction [INS protein results in increased glucose import], in Subcutaneous Fat, Abdominal, Adipocytes (PMID 29380240)
- decamethrin results in decreased glucose import, in Subcutaneous Fat, Abdominal, Adipocytes (PMID 29380240)
- decamethrin results in decreased NADH dehydrogenase (ubiquinone) activity, in Neurons, Cell Line, Tumor (PMID 27553674)
- Rosiglitazone inhibits the reaction [decamethrin results in decreased NADH dehydrogenase (ubiquinone) activity], in Neurons, Cell Line, Tumor (PMID 27553674)
- [Chlorpyrifos co-treated with decamethrin co-treated with polymarcine co-treated with Glyphosate] inhibits the reaction [Cisplatin results in increased negative regulation of cell population proliferation], in Neuroglia, Cell Line, Tumor (PMID 32800223)
- [Chlorpyrifos co-treated with decamethrin co-treated with polymarcine co-treated with Glyphosate] inhibits the reaction [Fluorouracil results in increased negative regulation of cell population proliferation], in Neuroglia, Cell Line, Tumor (PMID 32800223)
- [Chlorpyrifos co-treated with decamethrin co-treated with polymarcine co-treated with Glyphosate] inhibits the reaction [Temozolomide results in increased negative regulation of cell population proliferation], in Neuroglia, Cell Line, Tumor (PMID 32800223)
- [Chlorpyrifos co-treated with decamethrin co-treated with polymarcine co-treated with Glyphosate] results in increased negative regulation of cell population proliferation, in Neuroglia, Cell Line, Tumor (PMID 32800223)
- decamethrin results in increased negative regulation of cell population proliferation, in Induced Pluripotent Stem Cells (PMID 32949729)
- [Chlorpyrifos co-treated with decamethrin co-treated with polymarcine co-treated with Glyphosate] inhibits the reaction [Cisplatin results in increased positive regulation of apoptotic process], in Neuroglia, Cell Line, Tumor (PMID 32800223)
- [Chlorpyrifos co-treated with decamethrin co-treated with polymarcine co-treated with Glyphosate] inhibits the reaction [Fluorouracil results in increased positive regulation of apoptotic process], in Neuroglia, Cell Line, Tumor (PMID 32800223)
- [Chlorpyrifos co-treated with decamethrin co-treated with polymarcine co-treated with Glyphosate] inhibits the reaction [Temozolomide results in increased positive regulation of apoptotic process], in Neuroglia, Cell Line, Tumor (PMID 32800223)
- [[Chlorpyrifos co-treated with decamethrin co-treated with polymarcine co-treated with Glyphosate] results in decreased susceptibility to Cisplatin] which results in increased positive regulation of cell migration, in Neuroglia, Cell Line, Tumor (PMID 32800223)
- [[Chlorpyrifos co-treated with decamethrin co-treated with polymarcine co-treated with Glyphosate] results in decreased susceptibility to Fluorouracil] which results in increased positive regulation of cell migration, in Neuroglia, Cell Line, Tumor (PMID 32800223)
- [[Chlorpyrifos co-treated with decamethrin co-treated with polymarcine co-treated with Glyphosate] results in decreased susceptibility to Temozolomide] which results in increased positive regulation of cell migration, in Neuroglia, Cell Line, Tumor (PMID 32800223)
- [Chlorpyrifos co-treated with decamethrin co-treated with polymarcine co-treated with Glyphosate] results in increased positive regulation of cell migration, in Neuroglia, Cell Line, Tumor (PMID 32800223)
- decamethrin metabolite results in increased positive regulation of intracellular estrogen receptor signaling pathway, in Mammary Glands, Human, Cell Line (PMID 25449125)
- [Chlorpyrifos co-treated with decamethrin co-treated with polymarcine co-treated with Glyphosate] inhibits the reaction [Cisplatin results in increased positive regulation of reactive oxygen species biosynthetic process], in Neuroglia, Cell Line, Tumor (PMID 32800223)
- [Chlorpyrifos co-treated with decamethrin co-treated with polymarcine co-treated with Glyphosate] inhibits the reaction [Fluorouracil results in increased positive regulation of reactive oxygen species biosynthetic process], in Neuroglia, Cell Line, Tumor (PMID 32800223)
- [Chlorpyrifos co-treated with decamethrin co-treated with polymarcine co-treated with Glyphosate] inhibits the reaction [Temozolomide results in increased positive regulation of reactive oxygen species biosynthetic process], in Neuroglia, Cell Line, Tumor (PMID 32800223)
- decamethrin results in increased protein localization to mitochondrion, in Neurons, Cell Line, Tumor (PMID 28987327)
- [decamethrin results in increased protein localization to mitochondrion] which affects the localization of SHC1 protein, in Neurons, Cell Line, Tumor (PMID 28987327)
- [decamethrin results in increased protein localization to mitochondrion] which affects the localization of SHC1 protein modified form, in Neurons, Cell Line, Tumor (PMID 28987327)
- decamethrin results in increased reactive oxygen species biosynthetic process, in Hep G2 Cells (PMID 28987327)
- decamethrin results in increased reactive oxygen species biosynthetic process, in Neurons, Cell Line, Tumor (PMID 28987327)
- SHC1 protein affects the reaction [decamethrin results in increased reactive oxygen species biosynthetic process], in Neurons, Cell Line, Tumor (PMID 28987327)
- SHC1 protein modified form affects the reaction [decamethrin results in increased reactive oxygen species biosynthetic process], in Neurons, Cell Line, Tumor (PMID 28987327)
- decamethrin affects regulation of mitochondrial membrane potential, in Neurons, Cell Line, Tumor (PMID 27553674)
- Rosiglitazone inhibits the reaction [decamethrin affects regulation of mitochondrial membrane potential], in Neurons, Cell Line, Tumor (PMID 27553674)
- decamethrin results in increased release of cytochrome c from mitochondria, in Neurons, Cell Line, Tumor (PMID 27553674)
- Rosiglitazone inhibits the reaction [decamethrin results in increased release of cytochrome c from mitochondria], in Neurons, Cell Line, Tumor (PMID 27553674)
- decamethrin affects steroid metabolic process, in Adrenal Cortex, Cell Line, Tumor (PMID 38176580)
- [decamethrin affects steroid metabolic process] which results in increased abundance of Pregnenolone, in Adrenal Cortex, Cell Line, Tumor (PMID 38176580)
- [decamethrin affects steroid metabolic process] which results in increased abundance of Progesterone, in Adrenal Cortex, Cell Line, Tumor (PMID 38176580)
